PKA-mediated phosphorylation of CREB
Signed pathway graph from Reactome. Organism: Homo sapiens.

ATP activates or gives rise to (+) ADP; CREB1
PKA catalytic subunit activates or gives rise to (+) CREB1; PKA catalytic subunit
CREB1 activates or gives rise to (+) ADP; CREB1
phospho-CREB dimer is a complex of CREB1

Genes (1): CREB1